Serpinb1b (MGI:MGI:2445361)
GO-CAM causal activity model. Organism: Mus musculus.

Annotated activities:
- Serpinb1b acts causally upstream of or within regulation of protein catabolic process [PMID 12189154]
- Serpinb1b has protein binding [PMID 12189154]
Other statements:
- Serpinb1b (contributes to serine-type endopeptidase inhibitor activity) [PMID 12189154]